Left side:
- L-phenylalanine [L-phenylalanine zwitterion] (outside): CHEBI:58095; formula C9H11NO2, charge 0; SMILES [NH3+][C@@H](Cc1ccccc1)C(=O)[O-]
- L-alanine [L-alanine zwitterion] (inside): CHEBI:57972; formula C3H7NO2, charge 0; SMILES C[C@H]([NH3+])C(=O)[O-]
Right side:
- L-phenylalanine [L-phenylalanine zwitterion] (inside): CHEBI:58095; formula C9H11NO2, charge 0; SMILES [NH3+][C@@H](Cc1ccccc1)C(=O)[O-]
- L-alanine [L-alanine zwitterion] (outside): CHEBI:57972; formula C3H7NO2, charge 0; SMILES C[C@H]([NH3+])C(=O)[O-]
Reaction SMILES (left to right): [NH3+][C@@H](CC1=CC=CC=C1)C(=O)[O-].C[C@H]([NH3+])C(=O)[O-]>>[NH3+][C@@H](CC1=CC=CC=C1)C(=O)[O-].C[C@H]([NH3+])C(=O)[O-]
Status: approved, transport across a membrane, chemically balanced.

Enzymes curated in Swiss-Prot (9 proteins, 5 organisms):
- Homo sapiens (Human): SLC7A5, Large neutral amino acids transporter small subunit 1 (Q01650; experimental; PMID:11847106); SLC7A8, Large neutral amino acids transporter small subunit 2 (Q9UHI5; experimental; PMID:11847106)
- Mus musculus (Mouse): Slc7a8, Large neutral amino acids transporter small subunit 2 (Q9QXW9; by similarity); Slc7a5, Large neutral amino acids transporter small subunit 1 (Q9Z127; by similarity)
- Oryctolagus cuniculus (Rabbit): SLC7A5, Large neutral amino acids transporter small subunit 1 (Q7YQK4; by similarity); SLC7A8, Large neutral amino acids transporter small subunit 2 (Q9N1Q4; by similarity)
- Pongo abelii (Sumatran orangutan) (Pongo pygmaeus abelii): SLC7A8, Large neutral amino acids transporter small subunit 2 (Q5RAE3; by similarity)
- Rattus norvegicus (Rat): Slc7a5, Large neutral amino acids transporter small subunit 1 (Q63016; by similarity); Slc7a8, Large neutral amino acids transporter small subunit 2 (Q9WVR6; by similarity)

Literature: PMID:11847106

These participants make up RHEA:71043: L-phenylalanine(out) + L-alanine(in) = L-phenylalanine(in) + L-alanine(out)
